GPX4/SLC7A11 is a key pathway in ferroptosis
Ginsenoside Re attenuates homocysteine-induced endothelial cell ferroptosis through upregulation of GPX4/xCT signaling. Shaolin Li, et al. Exp Ther Med. 2026 Jan;31(1). PMC12679813, F1

GPX4/SLC7A11 is a key pathway in ferroptosis. Homocysteine inhibition of the GPX4/SLC7A11 pathway leads to lipid peroxidation and promotes ferroptosis. Ginsenoside Re can attenuate lipid peroxidation by increasing the expression of GPX4 and protecting endothelial cells from ferroptosis. The red symbols indicate inhibition and the green symbol indicates promotion. GPX4, glutathione peroxidase 4; SLC7A11; solute carrier family 7 member 11; ROS, reactive oxygen species; GSH, glutathione
